Organism: Sus scrofa
Source: iPTMnet
Note: the organism is that of the substrates

Substrates (phosphorylation sites) (1):
- ANXA1 (annexin A1): Y21 (UniProt); PMID 3020049

Enzyme: EGFR
